FES (Homo sapiens): relations recorded in Comparative Toxicogenomics Database
This database curates links between chemicals and genes. Its gene-to-gene pairs are inferred by rule, often only because both genes are linked to the same chemical, so the cited papers may not show a direct effect.

FES has its expression controlled by INS [PMID 28628672].
FES is affected by 2,2',4,4'-Tetrabromodiphenyl ether [PMID 23146750]; 2,3,7,8-tetrachlorodibenzodioxine [PMID 21570461, 22298810]; 3-isobutyl-1-methyl-7H-xanthine [PMID 28628672]; Arsenic [PMID 25304211]; N-methyl-N'-nitro-N-nitrosoguanidine [PMID 12634122]; aflatoxin B1 [PMID 27153756]; all-trans-retinoic acid [PMID 15498508]; aristolochic acid A [PMID 33212167]; bisphenol A [PMID 28628672]; butanal [PMID 26079696]; caffeine [PMID 35688186]; cisplatin [PMID 27392435]; cyclosporin A [PMID 25562108]; dexamethasone [PMID 28628672]; indometacin [PMID 28628672]; ozone [PMID 35430440]; pentanal [PMID 26079696]; sodium arsenite [PMID 34032870]; tamibarotene [PMID 15498508]; testosterone [PMID 33359661]; urethane [PMID 28818685]; valproic acid [PMID 28001369, 29154799].